Organism: Homo sapiens

Ligands in cell-cell communication lists:
1. MST1 (Hepatocyte growth factor-like protein): listed by Baccin 2019 (via LIANA), CellPhoneDB (via LIANA), CellPhoneDB v5, CellTalkDB, Cellinker (via LIANA), ConnectomeDB2025, EMBRACE (via LIANA), Guide to Pharmacology (via LIANA), HPMR (via LIANA), ICELLNET v2, Kirouac 2010 (via LIANA), LIANA consensus, LRdb, NicheNet v1, NicheNet v2, OmniPath ligrecextra, Pavlicev 2017, Qiao 2014, Ramilowski 2015, connectomeDB2020, iTALK; ligand-receptor; Growth factor; secreted ligand; literature supported; stimulation; PMID 23792360, 8062829, 9045873, 25193665, 20689759, 9374547, 12764615, 22087277, 23331499
2. Glycerol: listed by MetaLinksDB; metabolite binding; score 800
3. MET (Hepatocyte growth factor receptor): listed by Cellinker (via LIANA)
4. PLXNB2 (Plexin-B2): listed by NicheNet v1; predicted
5. PLXNB3 (Plexin-B3): listed by NicheNet v1; predicted
6. Polyethylene glycol: listed by MetaLinksDB; metabolite binding; score 815
7. Sulfate: listed by MetaLinksDB; metabolite binding; score 800

Receptor: MST1R
Protein name: Macrophage-stimulating protein receptor